EC 1.14.19.33: Delta(12) acyl-lipid conjugase (11E,13E-forming)

Reaction catalysed:
- a (9Z,12Z)-octadecadienoyl-containing glycerolipid + 2 Fe(II)-[cytochrome b5] + O2 + 2 H(+) = a (9Z,11E,13E)-octadecatrienoyl-containing glycerolipid + 2 Fe(III)-[cytochrome b5] + 2 H2O
- (9Z,12Z,15Z)-octadecatrienoyl-containing glycerolipid + 2 Fe(II)-[cytochrome b5] + O2 + 2 H(+) = a (9Z,11E,13E,15Z)-octadecatetraenoyl-containing glycerolipid + 2 Fe(III)-[cytochrome b5] + 2 H2O
Other names: fatty acid Delta(12)-conjugase
Comments:
- The enzyme, characterized from the plants Impatiens balsamina, Momordica charantia (bitter gourd) and Vernicia fordii (tung tree), converts a single cis double bond at carbon 12 to two conjugated trans bonds at positions 11 and 13.
- The enzyme from Vernicia fordii can also act as a 12(E) desaturase when acting on the monounsaturated fatty acids oleate and palmitoleate. cf. EC 1.14.19.16.
Class: Oxidoreductases (EC 1.-.-.-) > Acting on paired donors, with incorporation or reduction of molecular oxygen. The oxygen incorporated need not be derived from O2 (EC 1.14.-.-) > With oxidation of a pair of donors resulting in the reduction of molecular oxygen to two molecules of water (EC 1.14.19.-)
Rhea reactions: a (9Z,12Z)-octadecadienoyl-containing glycerolipid + 2 Fe(II)-[cytochrome b5] + O2 + 2 H(+) = a (9Z,11E,13E)-octadecatrienoyl-containing glycerolipid + 2 Fe(III)-[cytochrome b5] + 2 H2O (RHEA:46368); (9Z,12Z,15Z)-octadecatrienoyl-containing glycerolipid + 2 Fe(II)-[cytochrome b5] + O2 + 2 H(+) = a (9Z,11E,13E,15Z)-octadecatetraenoyl-containing glycerolipid + 2 Fe(III)-[cytochrome b5] + 2 H2O (RHEA:46372)
Pathways recorded on its proteins:
- Lipid metabolism; polyunsaturated fatty acid biosynthesis (3)

Swiss-Prot proteins (3 in 3 organisms):
- Impatiens balsamina (Balsam): FADX (Q9SP62)
- Momordica charantia (Bitter gourd) (Balsam pear): FADX (Q9SP61)
- Vernicia fordii (Tung oil tree) (Aleurites fordii): Q8GZC2
